Nfe2l2 (NFE2 like bZIP transcription factor 2)
Rattus norvegicus, PhosphoSitePlus regulatory sites

Protein type: DNA-binding; Transcription factor
UniProt: O54968

Modified sites with a known effect (1):
- S40 phosphorylation: SREVFDFsQRQKDYE | function: activity, induced; molecular association, regulation; intracellular localization | process: transcription, induced; transcription, altered | protein binding: KEAP1 (disrupted); p21Cip1 (induced) | PMID 12198130; 35842499
